A drug

Properties:
- Formula: C22H29N2O4
- Exact mass: 385.2127
- Mol weight: 385.48

Efficacy:
- Laxative, Opioid receptor antagonist

Targets:
- OPRM1

Class:
- Analgesic
- DG01586  Opioid receptor antagonist

This drug is Methylsamidorphan (USAN).
KEGG drug D10371

Classification:
- Drug groups > Analgesic > DG01586  Opioid receptor antagonist > DG01830  Methylsamidorphan
- Target-based classification of drugs > G Protein-coupled receptors > Rhodopsin family > Opioid > OPRM1

Comment:
- Opioid induced constipation
- Chemical structure group: DG01830

Cross-references:
- CAS: 1119361-12-4
- PubChem: 172232464
